S15 regulon
Clostridium sp. L2-50, RegPrecise 3

Biological process: Ribosome biogenesis
Regulator family: RF00114
Regulog: S15 - Clostridiaceae
Regulator type: RNA regulatory element
Size: 1 genes in 1 operons
Method: comparative genomics reconstruction; positions are relative to the first gene's start codon

Regulated operons:
- rpsO. Element: TAGTTTAAGGAGTCT... at -67 (score 14.6). Genes: rpsO (CLOL250_00091): SSU ribosomal protein S15p (S13e).
